A biochemical reaction

Equation:
Aromatic aldehyde + Oxygen + H2O <=> Aromatic acid + Hydrogen peroxide

Compounds:
- H2O (C00001, H2O)
- Oxygen (C00007, O2)
- Hydrogen peroxide (C00027, H2O2)
- Aromatic aldehyde (C00193, C7H6O)
- Aromatic acid (C00539, C7H6O2)

Substrate-product pairs:
- Aromatic aldehyde / Aromatic acid (RC00075)
- Oxygen / Hydrogen peroxide (RC02755)

This reaction is aromatic aldehyde:oxygen oxidoreductase.
KEGG reaction R01489

Enzymes:
- aryl-aldehyde oxidase (EC 1.2.3.9)

Comment:
- general reaction

Cross-references:
- RHEA: 18572
